reversal of insulin resistance by leptin
Signed pathway graph from BioCarta. Organism: Homo sapiens.
Genes (4): ACACA, CPT1A, LEP, LEPR

- Acetyl-CoA activates or gives rise to (+) Malonyl-CoA
- CPT1A promotes (+) fatty acid oxidation (process)
- Leptin/Leptin R is a complex of LEPR, LEP
- Leptin/Leptin R activates or gives rise to (+) AMPK
- AMPK activates or gives rise to (+) ACACA
- ACACA activates or gives rise to (+) Malonyl-CoA
- Malonyl-CoA suppresses (-) fatty acid oxidation (process)
- fatty acid oxidation promotes (+) glucose metabolic process (process)